Candidate Homo sapiens genes, from OCR of the figure and alias matching: FSHR, RPS6, EGFR, CDK4
Candidate Mus musculus genes, from OCR of the figure and alias matching: Fshr, Rps6, Egfr, Cdk4

Caption: Signaling cascades triggered by FSH-FHSR system in target cells. Besides the main Gαs/cAMP/protein kinase A (PKA) pathway that has been believed to be the mainstay of FSH signal transduction within the target cells, accumulating evidences over the last decade show that FSHR can also engage APPL1-mediated signaling, EGFR transactivation and β-arrestin-dependent pathways. Solid lines represent facilitatory outcomes whereas, the dotted ones pertain to the inhibitory results. Adapted from Bloaguen et al. under CC-BY License.
Paper: Overview of follicle stimulating hormone and its receptors in reproduction and in stem cells and cancer stem cells. Swati Haldar, et al. Int J Biol Sci. 2022;18(2):675-692. PMC8741861, F5
Pathway figure: Follicle stimulating hormone and its receptors in reproduction and in stem cells and cancer stem cells
